# LiuR regulon

Organism: Acidovorax sp. JS42
Source: RegPrecise 3
Regulator type: Transcription factor
Regulation mode: repressor
Size: 11 genes in 4 operons
Method: comparative genomics reconstruction; positions are relative to the first gene's start codon

Regulated operons:
Operon liuA-cah-aceK-ivdA-Ajs_3775-ivdC
  Sites: ATTGACGTTTACGTAAAC at -134 (score 6.6); GTTTACGTAAACGTAATA at -128 (score 4.8)
  liuA (Ajs_3779): Isovaleryl-CoA dehydrogenase (EC 1.3.99.10); Acyl-CoA dehydrogenase, short-chain specific (EC 1.3.99.2)
  cah (Ajs_3778): Carbonic anhydrase (EC 4.2.1.1)
  aceK (Ajs_3777): Isocitrate dehydrogenase phosphatase (EC 2.7.11.5)/kinase (EC 3.1.3.-)
  ivdA (Ajs_3776): Acetyl-CoA C-acyltransferase (EC 2.3.1.16)
  Ajs_3775: Dehydrogenases with different specificities (related to short-chain alcohol dehydrogenases)
  ivdC (Ajs_3774): Isovaleryl-CoA dehydrogenase (EC 1.3.99.10); Acyl-CoA dehydrogenase, short-chain specific (EC 1.3.99.2)
Operon liuR
  Site: ATTGACGTTCACGTCAAC at -59 (score 6)
  liuR (Ajs_3780): Predicted transcriptional regulator LiuR of leucine degradation pathway, MerR family
Operon etfB-etfA-acdH
  Site: GTTTACGTAAACGTCAAG at -45 (score 5.1)
  etfB (Ajs_2810): Electron transfer flavoprotein, beta subunit
  etfA (Ajs_2809): Electron transfer flavoprotein, alpha subunit
  acdH (Ajs_2808): Acyl-CoA dehydrogenase (EC 1.3.99.3)
Operon paaH
  Sites: ATTAACGTTTACGTTAAC at -37 (score 6.1); GTTTACGTTAACGTAACT at -31 (score 5.3)
  paaH (Ajs_1606): 3-hydroxyacyl-CoA dehydrogenase

Biological process: Branched-chain amino acid degradation
Regulator family: MerR
Regulator locus tag: Ajs_3780
Regulog: LiuR - Comamonadaceae
